Morphine and atropine (JP18)
KEGG drug D03876
Also called: Morphine hydrochloride hydrate and atropine sulfate hydrate; Morphine and atropine (TN)

## Properties
Component: Morphine hydrochloride, Atropine sulfate

## Efficacy
Analgesic (narcotic), Antispasmodic

## Interactions
Drug interaction

## Classification
Anatomical Therapeutic Chemical (ATC) classification > N NERVOUS SYSTEM > N02 ANALGESICS > N02A OPIOIDS > N02AG Opioids in combination with antispasmodics > N02AG01 Morphine and antispasmodics
Drugs listed in the Japanese Pharmacopoeia > Chemicals

## Comment
Opium alkaloid
ATC code: N02AG01

## Cross-references
PubChem: 17397960
» Japanese version   » Back
